MNXR174572: Mg2+-ATPase

Reaction: H(+) (MNXM1) [side 1] + PE(16:0/18:3(9Z,12Z,15Z)) (MNXM32506) [side 2] + ADP (MNXM40333) [side 1] + phosphate (MNXM9) [side 1] = PE(16:0/18:3(9Z,12Z,15Z)) (MNXM32506) [side 1] + ATP (MNXM3) [side 1] + H2O (WATER) [side 1]
Mass and charge balanced. Transport between compartments.
EC numbers: 3.6.3.1 (Transferred entry: 7.6.2.1)

The same reaction in each source database:
- ModelSEED rxn18245 (Mg2+-ATPase; 3.6.3.1-RXN.ce.metaexp.CPD-8286_CPD-8286; ATP phosphohydrolase (phospholipid-flipping); aminophospholipid-transporting ATPase; flippase; phospholipid-translocating ATPase): H2O [inside] + ATP [inside] + 1-16:0-2-18:3-phosphatidylethanolamine [inside] = ADP [inside] + Phosphate [inside] + H+ [inside] + 1-16:0-2-18:3-phosphatidylethanolamine [outside]
